5-O-phosphono-beta-D-ribofuranose (cpd33616) in ModelSEED biochemistry

formula C5H9O8P, charge -2, mass 228.095; SMILES O=P([O-])([O-])OC[C@H]1O[C@@H](O)[C@H](O)[C@@H]1O; InChIKey KTVPXOYAKDPRHY-TXICZTDVSA-L

Synonyms: beta-D-ribofuranose 5-phosphate; beta-D-ribose 5-phosphate

MetaCyc CPD-16551

Formed in:
- alpha-D-Ribose 5-phosphate <=> 5-O-phosphono-beta-D-ribofuranose (rxn41170)
Consumed in:
- 5-O-phosphono-beta-D-ribofuranose <=> ribose-5-phosphate (rxn48039)